Glycerophospholipid metabolism in Cupriavidus necator (strain ATCC 17699 / DSM 428 / KCTC 22496 / NCIMB 10442 / H16 / Stanier 337) (Ralstonia eutropha)

Class: Membrane lipid metabolism

Member: Glycerol-3-phosphate dehydrogenase [NAD(P)+], gene gpsA (H16_A0336), UniProt Q0KET4, EC 1.1.1.94
  dihydroxyacetone phosphate + NADH + H(+) => sn-glycerol 3-phosphate + NAD(+) [RHEA:11092]
  dihydroxyacetone phosphate + NADPH + H(+) => sn-glycerol 3-phosphate + NADP(+) [RHEA:11096]
  Location: Cytoplasm
  Function: Catalyzes the reduction of the glycolytic intermediate dihydroxyacetone phosphate (DHAP) to sn-glycerol 3-phosphate (G3P), the key precursor for phospholipid synthesis.
  Evidence for the pathway: by sequence model
